Regulon: CcpA regulon
Organism: Lactococcus lactis subsp. lactis Il1403
Source: RegPrecise 3
Regulator type: Transcription factor
Size: 54 genes in 31 operons
Method: comparative genomics reconstruction; positions are relative to the first gene's start codon
Biological process: Global catabolite repression
Effector: Fructose-1,6-bisphosphate; HPr, phosphocarrier protein
Regulator family: LacI
Regulator locus tag: L0143
Regulog: CcpA - Streptococcaceae

Regulated operons:
- fbp. Site: ATGTGAGCGCTTTACT at -123 (score 3.8). Genes: fbp (L54021): Fructose-1,6-bisphosphatase, Bacillus type (EC 3.1.3.11).
- pepQ. Sites: ATGAAAACCATTTTTA at -173 (score 4.1); CTGTAAACCTTTTCAA at -137 (score 4.4). Genes: pepQ (L96847): Xaa-Pro dipeptidase (EC 3.4.13.9).
- arcA-arcB. Site: TTGTAAACGATTCCAA at -51 (score 4.5). Genes: arcA (L0329): Arginine deiminase (EC 3.5.3.6); arcB (L0109): Ornithine carbamoyltransferase (EC 2.1.3.3).
- pfk-pyk. Sites: TAGAAAACCCTTGCAA at -184 (score 4.2); ATGAAAACGTTTCATA at -143 (score 4.4). Genes: pfk (L0002): 6-phosphofructokinase (EC 2.7.1.11); pyk (L0003): Pyruvate kinase (EC 2.7.1.40).
- tkt. Site: ATGAAAACCGTTTCTA at -62 (score 4.4). Genes: tkt (L0043): Transketolase (EC 2.2.1.1).
- manL-manM-manN-manO. Site: ATGAAAACATTTGCAA at -87 (score 4.3). Genes: manL (L1762179): PTS system, mannose-specific IIAB components; manM (L146623): PTS system, mannose-specific IIC component (EC 2.7.1.69); manN (L147466): PTS system, mannose-specific IID component (EC 2.7.1.69); manO (L148513): Putative regulator of the mannose operon, ManO.
- ackA. Site: AATAAAACGCATACAT at -30 (score 4.3). Genes: ackA (L0224): Acetate kinase (EC 2.7.2.1).
- ackA. Site: TTGAAAAGGTTTTTAT at -129 (score 4.5). Genes: ackA (L73818): Acetate kinase (EC 2.7.2.1).
- fruR2. Site: ATAAAAACGATTTCAG at -106 (score 4.5). Genes: fruR2 (L47971): Predicted fructose utilization transcriptional regulator FruR2, RpiR family.
- mtlD. Site: ATGTAAAAGCTTACAA at -88 (score 4.4). Genes: mtlD (L33416): Mannitol-1-phosphate 5-dehydrogenase (EC 1.1.1.17).
- coaA. Site: TTTAATACGCTTACAG at -68 (score 4.1). Genes: coaA (L66222): Pantothenate kinase (EC 2.7.1.33).
- gpmA. Site: ATAAAAGGGCTTACAG at -117 (score 4.1). Genes: gpmA (L0011): 2,3-bisphosphoglycerate-dependent phosphoglycerate (EC 5.4.2.1).
- udk. Site: ATGTGAACGCTTAAAA at -95 (score 4.2). Genes: udk (L108994): Uridine kinase (EC 2.7.1.48) [C1].
- ascB. Sites: TAGAAAACGCTTCAAA at -95 (score 4.4); ATGAGATCGCTATCAA at -73 (score 4.2). Genes: ascB (L121426): 6-phospho-beta-glucosidase (EC 3.2.1.86).
- fbaA. Site: AATAAAGCGGTTACTT at -100 (score 4.4). Genes: fbaA (L0009): Fructose-bisphosphate aldolase class II (EC 4.1.2.13).
- fdhC. Site: ATAAATACGCTTTCAG at -29 (score 4.3). Genes: fdhC (L195318): Predicted formate transporter.
- ccpA. Sites: TTGAAAAGGTTTACAG at -93 (score 4.4); TAAAAATGGTTTTCAT at -57 (score 4.1). Genes: ccpA (L0143): Carbon catabolism global transcriptional regulator CcpA, LacI family.
- malE-malF-malG. Site: AATAAACCGTTTTCAT at -32 (score 4.7). Genes: malE (L128695): Maltose/maltodextrin ABC transporter, substrate-binding protein; malF (L128696): Maltose/maltodextrin ABC transporter, permease protein 1; malG (L128697): Maltose/maltodextrin ABC transporter, permease protein 2.
- raiA. Site: ATGAAAGCTGTTTCAT at -133 (score 4.4). Genes: raiA (L32389): Ribosome-associated protein Y.
- ywcC. Site: CTGAAACCGCTTTTTT at -64 (score 4.3). Genes: ywcC (L11851): 6-phosphogluconolactonase (EC 3.1.1.31).
- adhB1. Site: AAGAAAGCGTTTACAA at -43 (score 5.1). Genes: adhB1 (L55758): Alcohol dehydrogenase (EC 1.1.1.1).
- rbsR-rbsK-rbsD-rbsA-rbsC-rbsB. Site: ATGAAAACGGATACAA at -64 (score 4.5). Genes: rbsR (L0145): Ribose utilization transcriptional regulator, LacI family; rbsK (L86157): Ribokinase (EC 2.7.1.15); rbsD (L85737): Ribose ABC transport system, high affinity permease RbsD (TC 3.A.1.2.1); rbsA (L84240): Ribose ABC transport system, ATP-binding protein RbsA (TC 3.A.1.2.1); rbsC (L83296): Ribose ABC transport system, permease protein RbsC (TC 3.A.1.2.1); rbsB (L82310): Ribose ABC transport system, periplasmic ribose-binding protein RbsB (TC 3.A.1.2.1).
- pfl. Site: ATGAAAACGTTTTAAA at -156 (score 5.1). Genes: pfl (L57408): Pyruvate formate-lyase (EC 2.3.1.54).
- pgi. Site: AAATAAGCGCTTACAT at -148 (score 4.7). Genes: pgi (L0012): Glucose-6-phosphate isomerase (EC 5.3.1.9).
- malQ-malQ-glgC-glgD-glgA. Site: AAGAAAACGTTTTCTT at -56 (score 5.1). Genes: malQ (L93919): 4-alpha-glucanotransferase (amylomaltase) (EC 2.4.1.25); malQ (L94405): 4-alpha-glucanotransferase (amylomaltase) (EC 2.4.1.25); glgC (L95975): Glucose-1-phosphate adenylyltransferase (EC 2.7.7.27); glgD (L97131): Glucose-1-phosphate adenylyltransferase (EC 2.7.7.27); glgA (L98347): Glycogen synthase, ADP-glucose transglucosylase (EC 2.4.1.21).
- aat. Site: ATGTAAACGATTTATA at -162 (score 4.5). Genes: aat (L91456): Aspartate aminotransferase (EC 2.6.1.1).
- licT-bglP-bglH. Sites: TTGAAAACGCAATCAA at -187 (score 4.5); AATAAAACGGTTACAA at -96 (score 4.5). Genes: licT (L0154): Beta-glucoside bgl operon transcriptional antiterminator, BglG family; bglP (L90678): Beta-glucoside-specific PTS system, IIBCA component (EC 2.7.1.69); bglH (L89194): 6-phospho-beta-glucosidase (EC 3.2.1.86).
- atpE. Site: CTTCAAACGCTTACAA at -135 (score 4.2). Genes: atpE (L11729a): ATP synthase C chain (EC 3.6.3.14).
- fruR-fruB-fruA. Site: TTGTAAACGAATTCAG at -25 (score 4.2). Genes: fruR (L0031): Fructose utilization transcriptional regulator FruR, DeoR family; fruB (L0032): 1-phosphofructokinase (EC 2.7.1.56); fruA (L185031): Fructose-specific PTS system, IIABC component (EC 2.7.1.69).
- butB-butA. Site: AAGAAAACGCTTTAAA at -129 (score 4.9). Genes: butB (L117145): 2,3-butanediol dehydrogenase, R-alcohol forming, (R)- and (S)-acetoin-specific (EC 1.1.1.4); butA (L118271): 2,3-butanediol dehydrogenase, S-alcohol forming, (R)-acetoin-specific (EC 1.1.1.4) / Acetoin (diacetyl) reductase (EC 1.1.1.5).
- msmX-msmY-msmZ. Site: AAGAAAGCGCAAACAT at -62 (score 4.3). Genes: msmX (L129753): Multiple sugar ABC transporter, membrane-spanning permease protein MsmF; msmY (L128777): Multiple sugar ABC transporter, membrane-spanning permease protein MsmG; msmZ (L127223): Multiple sugar ABC transporter, substrate-binding protein.
